GulG, Cytochrome P450 (MITE MITE0000303; uniprot A0A097I351, genpept AIT55258.1)

Organism: Pyxidicoccus fallax
Cluster: gulmirecin A (MIBiG BGC0000072)
GulG is a likely candidate for the hydroxylation in alpha position to the keto group due its sequence homology to macrolide carbon hydroxylases, such as EryK, yielding aglycon of gulmirecin.

Reaction 1: hydroxylation. Hydroxylation reaction towards gulmirecin.
  C/C=C(/C)[C@H]1C/C=C(\C)[C@@H](O)CC(=O)C[C@@H](O)[C@H](C)C(=O)O1 => CC=C(C)[C@H]1CC=C(C)[C@@H](O)[C@H](O)C(=O)C[C@@H](O)[C@H](C)C(=O)O1 (Hydroxylation reaction yielding aglycon of gulmirecin.) [intermediate]
  reaction SMARTS: [#6:1]-[#6:2]=[#6:3](-[#6:22])/[#6@@:4]1-[#8:17]-[#6:16](=[#8:18])-[#6@@:15](\[#6:19])-[#6@:13](/[#8:14])-[#6:12]-[#6:11](=[#8:20])-[#6:10]-[#6@:8](/[#8:9])-[#6:7](-[#6:21])=[#6:6]-[#6:5]-1>>[#6:1]-[#6:2]=[#6:3](/[#6@:4]1-[#6:5]-[#6:6]=[#6:7](-[#6:21])-[#6@@:8](/[#8:9])-[#6@:10](\[#8])-[#6:11](=[#8:20])-[#6:12]-[#6@@:13](/[#8:14])-[#6@:15](\[#6:19])-[#6:16](=[#8:18])-[#8:17]-1)-[#6:22]
  evidence: Inference from genomic data and chemical structure; doi:10.1002/chem.201404291

References: doi:10.1002/chem.201404291